Organism: Escherichia coli K-12

## Function
Carrier of the growing fatty acid chain in fatty acid biosynthesis.

Enzyme or complex: a palmitoleoyl-[acp]  (Acyl carrier protein, acpP, UniProt P0A6A8)